Metals to KEAP1-NRF2 signalig pathway
KEGG network element N01413, Homo sapiens
Type: Env factor

[Definition]
Metals -> ROS -| KEAP1 -| NRF2 => (HMOX1,NQO1,AKR)

[Steps]
(1) Metals (Arsenic, Cadmium, Cobalt, Chromium, Lead, Iron, Nickel) leads to ROS (Reactive oxygen species).
(2) ROS inhibits KEAP1.
(3) KEAP1 inhibits NRF2 (NFE2L2).
(4) NRF2 induces expression of (HMOX1,NQO1,AKR) ((HMOX1, NQO1, (AKR1A1, AKR1C4, AKR1C1, AKR1C2, AKR1C3))).

[Perturbants]
* C06269 (Metals)  Arsenic
* C01413 (Metals)  Cadmium
* C19171 (Metals)  Cobalt
* C06268 (Metals)  Chromium
* C06696 (Metals)  Lead
* C00023 (Metals)  Iron
* C00291 (Metals)  Nickel

[Metabolites]
* Reactive oxygen species (C22381)

[Genes]
* KEAP1; kelch like ECH associated protein 1 (GeneID 9817)
* NFE2L2; nuclear factor, erythroid 2 like 2 (GeneID 4780)
* HMOX1; heme oxygenase 1 (GeneID 3162)
* NQO1; NAD(P)H quinone dehydrogenase 1 (GeneID 1728)
* AKR1A1; aldo-keto reductase family 1 member A1 (GeneID 10327)
* AKR1C4; aldo-keto reductase family 1 member C4 (GeneID 1109)
* AKR1C1; aldo-keto reductase family 1 member C1 (GeneID 1645)
* AKR1C2; aldo-keto reductase family 1 member C2 (GeneID 1646)
* AKR1C3; aldo-keto reductase family 1 member C3 (GeneID 8644)

[Network maps]
* KEAP1-NRF2 signaling (cancer) (nt06226)

[Pathways]
* Chemical carcinogenesis - reactive oxygen species (hsa05208)

[Diseases]
* Renal cell carcinoma (H00021)
* Prostate cancer (H00024)
* Non-small cell lung cancer (H00014)
* Small cell lung cancer (H00013)
* Hepatocellular carcinoma (H00048)
* Nasopharyngeal cancer (H00054)

[References]
* Zheng F et al. Redox toxicology of environmental chemicals causing oxidative stress. Redox Biol 34:101475 (2020) doi:10.1016/j.redox.2020.101475
* Penning TM. Human aldo-keto reductases and the metabolic activation of polycyclic aromatic hydrocarbons. Chem Res Toxicol 27:1901-17 (2014) doi:10.1021/tx500298n
* Kumari S et al. Reactive Oxygen Species: A Key Constituent in Cancer Survival. Biomark Insights 13:1177271918755391 (2018) doi:10.1177/1177271918755391
